Bone remodeling: an operational process ensuring survival and bone mechanical competence
Bone remodeling: an operational process ensuring survival and bone mechanical competence. Simona Bolamperti, et al. Bone Res. 2022;10:48. PMC9293977, F5

Anabolic osteoclasts. Osteoblasts stimulate osteoclastogenesis by producing RANKL as a forward signal. However, osteoclasts can act as anabolic cells by generating positive reverse signaling in osteoblasts. Both resorbing and apoptotic osteoclasts can release extracellular vesicles (EVs) that contain RANK. Once discharged from EVs, RANK binds RANKL clusters on the osteoblast membrane and activates osteogenesis via the mTOR pathway. In addition, EphrinB2 signaling from osteoclasts to EphB4 on osteoblasts/bone lining cells (BLCs)/reversal cells favors osteogenic differentiation

Automatic matches of the figure's words to Homo sapiens gene names (unchecked): EPHB4, EPHB2, MTOR
